XMP biosynthesis via de novo pathway in Mycobacterium bovis (strain ATCC BAA-935 / AF2122/97)

Class: Purine metabolism

Sub-pathway: XMP from IMP
Step 1 of 1: Inosine-5'-monophosphate dehydrogenase, gene guaB (BQ2027_MB3445C), UniProt P65168, EC 1.1.1.205
  IMP + NAD(+) + H2O = XMP + NADH + H(+) [RHEA:11708]
  Cofactors: K(+)
  Regulation: Mycophenolic acid (MPA) is a non-competitive inhibitor that prevents formation of the closed enzyme conformation by binding to the same site as the amobile flap. In contrast, mizoribine monophosphate (MZP) is a competitive inhibitor that induces the closed conformation. MPA is a potent inhibitor of mammalian IMPDHs but a poor inhibitor of the bacterial enzymes. MZP is a more potent inhibitor of bacterial IMPDH.
  Evidence for the pathway: by sequence model
